Pathway figure: Deregulated frizzled (FZD) in Wnt/Beta-catenin signaling
Paper: Deregulation of Frizzled Receptors in Hepatocellular Carcinoma. Kristy Kwan-Shuen Chan, et al. Int J Mol Sci. 2018 Jan;19(1):313. PMC5796257, Figure 1
Candidate Homo sapiens genes, from OCR of the figure and alias matching: SOX9, NDUFA13, CTNNB1, ELL

Caption: Schematic diagram of deregulated frizzled (FZD) receptors in the Wnt/β-catenin signaling pathway in hepatocellular carcinoma (HCC). Wnt/β-catenin signaling pathway is frequently activated in HCC. In terms of deregulated activation of FZD receptors, the underlying mechanism includes downregulation of sFRP1/2/5 as a result of DNA hypermethylation detected in HCC and upregulation of FZD receptors as a consequence of miRNA regulation, hepatitis B X protein (HBx) and hepatitis C virus (HCV) core protein involvement and overexpression of transcription factor Sox9. DVL, dishevelled; EMT, epithelial-to-mesenchymal transition; FZD, frizzled; HBx, hepatitis B X protein; sFRPs, secreted frizzled-related proteins.
